# XylR regulon

Organism: Mesorhizobium sp. BNC1
Source: RegPrecise 3
Regulator type: Transcription factor
Regulation mode: repressor
Size: 6 genes in 3 operons
Method: comparative genomics reconstruction; positions are relative to the first gene's start codon

Regulated operons:
- xylB-xylA. Site: TTTGTTTCGAGTCTCGAAATAAT at -72 (score 5.7). Genes: xylB (Meso_2819): Xylulose kinase (EC 2.7.1.17); xylA (Meso_2820): Xylose isomerase (EC 5.3.1.5).
- xylR. Site: ATTTTTTCGAGCCTCGAAAAAAG at -44 (score 5.8). Genes: xylR (Meso_3115): Xylose repressor XylR, ROK family.
- xylF-xylH-xylG. Site: CTTTTTTCGAGGCTCGAAAAAAT at -217 (score 5.8). Genes: xylF (Meso_3114): Xylose ABC transporter, periplasmic xylose-binding protein XylF; xylH (Meso_3113): Xylose ABC transporter, permease protein XylH; xylG (Meso_3112): Xylose ABC transporter, ATP-binding protein XylG.

Biological process: Xylose utilization
Effector: Xylose
Regulator family: ROK
Regulator locus tag: Meso_3115
Regulog: XylR - Rhizobiales
